# ATP:N-acetyl-L-glutamate 5-phosphotransferase
KEGG reaction R02649

[Equation]
ATP + N-Acetyl-L-glutamate <=> ADP + N-Acetyl-L-glutamate 5-phosphate

[Compounds]
* ATP (C00002, C10H16N5O13P3)
* ADP (C00008, C10H15N5O10P2)
* N-Acetyl-L-glutamate (C00624, C7H11NO5)
* N-Acetyl-L-glutamate 5-phosphate (C04133, C7H12NO8P)

[Substrate-product pairs]
* ATP / ADP (RC00002)
* N-Acetyl-L-glutamate / N-Acetyl-L-glutamate 5-phosphate (RC00043)

[Pathways]
* Arginine biosynthesis (map00220)
* Metabolic pathways (map01100)
* Biosynthesis of secondary metabolites (map01110)
* 2-Oxocarboxylic acid metabolism (map01210)
* Biosynthesis of amino acids (map01230)

[Modules]
* Ornithine biosynthesis, glutamate => ornithine (M00028)
* Arginine biosynthesis, glutamate => acetylcitrulline => arginine (M00845)

[Enzymes]
* acetylglutamate kinase (EC 2.7.2.8)

[Orthologs]
* acetylglutamate kinase (argB, K00930): Arabidopsis NAGK; E. coli argB
* N-acetyl-gamma-glutamyl-phosphate reductase / acetylglutamate kinase (ARG56, K12659): budding yeast ARG56
* bifunctional N-acetylglutamate synthase/kinase (K22478)

[Cross-references]
* RHEA: 14632
